Regulon: LexA regulon
Organism: Bacillus subtilis subsp. subtilis str. 168
Source: RegPrecise 3
Regulator type: Transcription factor
Regulation mode: repressor
Size: 44 genes in 28 operons
Method: comparative genomics reconstruction; positions are relative to the first gene's start codon
Biological process: SOS response
Effector: DNA damage
Regulator family: LexA
Regulator locus tag: BSU17850
Regulog: LexA - Bacillales

Regulated operons:
Operon yqjW
  Sites: ACGAACATACTTTCGC at -57 (score 4.7); GCGAACATAAGTTCTT at -29 (score 4.9)
  yqjW (BSU23710): DNA polymerase IV (EC 2.7.7.7)
Operon yqhH-yqhG
  Site: TCGAGCAAGAGTTCTT at -268 (score 4.1)
  yqhH (BSU24580): Uncharacterized ATP-dependent helicase YqhH, SNF2 family
  yqhG (BSU24590): Hypothetical protein
Operon ypuD
  Site: CAGAACATAAATTCGT at -171 (score 4.7)
  ypuD (BSU23300): Hypothetical protein
Operon yozL
  Sites: TCGAACTTTTGTTCTG at -113 (score 4.7); AGGAACGTTTGTTCTG at -83 (score 4.1)
  yozL (BSU18950): Hypothetical protein
Operon yozL
  Sites: TCGAACTTTTGTTCTG at -78 (score 4.7); AAGAACGTTTGTTCTG at -48 (score 4.4)
  yozL (BSU21510): Hypothetical protein
Operon yneB-ynzC-tkt-yneE-yneF
  Sites: ACAAACATAGGTTCGA at -428 (score 5.1); AGAAACGTTTGTTCGT at -399 (score 4.4)
  yneB (BSU17870): Site-specific recombinase, DNA invertase
  ynzC (BSU17880): Hypothetical protein
  tkt (BSU17890): Transketolase (EC 2.2.1.1)
  yneE (BSU17900): Hypothetical protein
  yneF (BSU17910): Hypothetical protein
Operon ykvR
  Site: ACGAACGTATGTTTGT at -125 (score 5)
  ykvR (BSU13800): Hypothetical protein
Operon yhjD
  Site: TAGAACAAACGTTCCC at -35 (score 4.3)
  yhjD (BSU10470): Hypothetical protein
Operon ybaK-cwlD
  Site: CAGAACATTTGTTCCT at -140 (score 4.6)
  ybaK (BSU01520): Putative alkylated deoxynucleotide triphosphohydrolase
  cwlD (BSU01530): Germination-specific N-acetylmuramoyl-L-alanine amidase (EC 3.5.1.28), cell wall hydrolase CwlD
Operon uvrC
  Site: AAAAACAAACGTTCGT at -59 (score 5)
  uvrC (BSU28490): Excinuclease ABC subunit C
Operon uvrB-uvrA
  Site: CCGAACTTTAGTTCGT at -93 (score 4.9)
  uvrB (BSU35170): Excinuclease ABC subunit B
  uvrA (BSU35160): Excinuclease ABC subunit A
Operon tagC
  Sites: CAGAACAAGTGTTCTT at -99 (score 4.8); CCGAACGTATGTTTGC at -69 (score 4.7)
  tagC (BSU35770): Polyglycerol phosphate assembly and export
Operon sda
  Site: CAGAACGATTGTTCTT at -127 (score 4.4)
  sda (BSU25690): Sporulation inhibitor sda
Operon recA-pbpX
  Site: CCGAATATGCGTTCGC at -87 (score 4.7)
  recA (BSU16940): Recombination protein A
  pbpX (BSU16950): penicillin-binding endopeptidase X
Operon parE-parC
  Site: ACAAACATACGTTCTC at -220 (score 4.9)
  parE (BSU18090): Topoisomerase IV subunit B (EC 5.99.1.-)
  parC (BSU18100): Topoisomerase IV subunit A (EC 5.99.1.-)
Operon lexA
  Sites: AGGAATGTTTGTTCGC at -139 (score 4.2); ACGAACAAACGTTTCT at -102 (score 4.4); TCGAACCTATGTTTGT at -73 (score 5.1)
  lexA (BSU17850): SOS-response transcriptional repressor
Operon hupA
  Site: AGGAATATTCGTTCGG at -281 (score 4.3)
  hupA (BSU22790): DNA-binding protein HU 1
Operon dnaE-ytsJ
  Site: AAGAACATTTGTTTCT at -76 (score 4.5)
  dnaE (BSU29230): DNA polymerase III alpha subunit (EC 2.7.7.7)
  ytsJ (BSU29220): NADP-dependent malic enzyme (EC 1.1.1.40)
Operon dinB
  Site: AAGAACTCATGTTCGT at -56 (score 4.8)
  dinB (BSU05630): Nuclease inhibitor
Operon aprX
  Site: ACGAACAAACGTTCTT at -180 (score 5.1)
  aprX (BSU17260): Alkaline serine protease
Operon yhaO-yhaN-yhaM-yhaL
  Site: CAGAACGTGCATTCGC at -64 (score 3.7)
  yhaO (BSU09910): DNA repair exonuclease family protein YhaO
  yhaN (BSU09920): DNA double-strand break repair rad50 ATPase
  yhaM (BSU09930): 3'-5' exoribonuclease yhaM (EC 3.1.-.-)
  yhaL (BSU09940): Conserved hypothetical protein
Operon pcrA-ligA
  Site: TAGAACGTATGTTTTG at -36 (score 4.4)
  pcrA (BSU06610): ATP-dependent DNA helicase
  ligA (BSU06620): NAD-dependent DNA ligase
Operon yerH
  Site: TAAAACAATTGTTCTG at -232 (score 4.4)
  yerH (BSU06630): Putative lipoprotein
Operon yqxL
  Site: AAGAACAAAAGTTTGG at -27 (score 4.6)
  yqxL (BSU24740): Magnesium and cobalt transport protein
Operon ytrH-ytrI
  Site: AGAAACAAATGTTCTT at -79 (score 4.7)
  ytrH (BSU29239): Sporulation membrane protein
  ytrI (BSU29240): Sporulation membrane protein
Operon vpr
  Site: ACGAACGTATATTCCT at -191 (score 4)
  vpr (BSU38090): Minor extracellular protease vpr precursor (EC 3.4.21.-)
Operon ydiO-ydiP
  Site: AAGAACATTCGTTCTT at -65 (score 5)
  ydiO (BSU06060): DNA-cytosine methyltransferase (EC 2.1.1.37)
  ydiP (BSU06070): DNA-cytosine methyltransferase (EC 2.1.1.37)
Operon xkdA
  Site: CAGAACAAACGTTCGA at -30 (score 4.9)
  xkdA (BSU12500): Phage-like element PBSX protein xkdA
